(8Z,11Z)-icosadienoyl-CoA,ferrocytochrome-b5:oxygen oxidoreductase (5,6-cis-dehydrogenating)
KEGG reaction R12169

Equation
(8Z,11Z)-Icosadienoyl-CoA + 2 Ferrocytochrome b5 + Oxygen + 2 H+ <=> (5Z,8Z,11Z)-Icosatrienoyl-CoA + 2 Ferricytochrome b5 + 2 H2O

Compounds
H2O (C00001, H2O)
Oxygen (C00007, O2)
H+ (C00080, H)
Ferricytochrome b5 (C00996)
Ferrocytochrome b5 (C00999)
(8Z,11Z)-Icosadienoyl-CoA (C21937, C41H70N7O17P3S)
(5Z,8Z,11Z)-Icosatrienoyl-CoA (C21939, C41H68N7O17P3S)

Substrate-product pairs
(8Z,11Z)-Icosadienoyl-CoA / (5Z,8Z,11Z)-Icosatrienoyl-CoA (RC00917)

Pathways
Biosynthesis of unsaturated fatty acids (map01040)
Fatty acid metabolism (map01212)

Enzymes
acyl-CoA (8-3)-desaturase (EC 1.14.19.44)

Orthologs
acyl-CoA (8-3)-desaturase (Delta-5 desaturase) (FADS1, K10224): human FADS1
